# Hereditary angiopathy with nephropathy, aneurysms, and muscle cramps (HANAC)
KEGG disease H00579
Category: Congenital malformation

Hereditary angiopathy with nephropathy, aneurysms, and muscle cramps (HANAC) is a syndrome that is linked to the missense mutations in the COL4A1 in basement membranes. The renal manifestations include hematuria and bilateral renal cysts. In affected individuals, retinal arteriolar tortuosity and intracranial aneurysms are commonly observed.

[Genes]
* COL4A1 (collagen type IV alpha 1 chain)

[Pathways]
* Cytoskeleton in muscle cells (hsa04820)
* PI3K-Akt signaling pathway (hsa04151)
* ECM-receptor interaction (hsa04512)
* AGE-RAGE signaling pathway in diabetic complications (hsa04933)
* Focal adhesion (hsa04510)

[Networks]
* Cytoskeleton in muscle cells (nt06539)

[Classification]
* Human diseases in ICD-11 classification > 20 Developmental anomalies > Multiple developmental anomalies or syndromes > LD23  Syndromes with vascular anomalies as a major feature
* Pathway-based classification of diseases > Cellular process > nt06539  Cytoskeleton in muscle cells

[Cross-references]
* ICD-11: LD23
* MeSH: C567088
* OMIM: 611773

[References]
* Gubler MC. Inherited diseases of the glomerular basement membrane. Nat Clin Pract Nephrol 4:24-37 (2008) PMID:18094725 [description, gene]
* Kashtan CE and Segal Y. Genetic disorders of glomerular basement membranes. Nephron Clin Pract 118:c9-c18 (2011) PMID:21071975 [description, gene]
* Plaisier E et al. COL4A1 mutations and hereditary angiopathy, nephropathy, aneurysms, and muscle cramps. N Engl J Med 357:2687-95 (2007) PMID:18160688 [gene]
* Plaisier E et al. Novel COL4A1 mutations associated with HANAC syndrome: a role for the triple helical CB3[IV] domain. Am J Med Genet A 152A:2550-5 (2010) PMID:20818663 [gene]
